Schematic representation of the role of T cells in the mechanism by which intermittent PTH treatment stimulates bone formation
T CELLS: CRITICAL BONE REGULATORS IN HEALTH AND DISEASE. Roberto Pacifici. Bone. ;47(3):461-471. PMC2926258, Figure 3

Schematic representation of the role of T cells in the mechanism by which intermittent PTH treatment stimulates bone formation. PTH stimulates T cells to secrete Wnt10b, a Wnt ligand required to activate Wnt signaling in SCs and OBs. In the presence of T cell produced Wnt10b, stimulation of osteoblastic cells by PTH result in the activation of the Wnt signaling pathway. This event leads to increased commitment of mesenchimal stem cells to the osteoblastic lineage, increased osteoblast proliferation and differentiation, and decreased osteoblast apoptosis.

Candidate Homo sapiens genes, from OCR of the figure and alias matching: PTH, WNT10B, LRP4, LRP6, LRP5
